Pathway figure: Methionine-Homocysteine metabolism and related pathways
Paper: Mining literature for a comprehensive pathway analysis: A case study for retrieval of homocysteine related genes for genetic and epigenetic studies. Priyanka Sharma, et al. Lipids Health Dis. 2006;5:1-1. PMC1395315, F1
Text mining of the figure suggests these Homo sapiens genes: MTAP, TYMS, DHFR, DMGDH, BHMT, MTRR, GNMT, MTHFS, MTHFR, AHCY, CBS, ADK, CTH, G6PD

Caption: Methionine-Homocysteine metabolism and related pathways. A representation of the methionine cycle (central), transulfuration pathway and its connection to folate cycle, glycolysis pathway and urea cycle. The genes marked in blue have been identified by literature based searches as mentioned in the methods section. The solid and dotted lines indicate direct and indirect (multi step) interaction/ conversion respectively.
